Pathway figure: Schematic of early pathway branches in glucose metabolism, showing the branching of the pentose phosphate pathway and glycolysis from the hexosamine biosynthetic pathway that leads to UDP-GlcNAc formation
Paper: Spatial control of neuronal metabolism through glucose-mediated mitochondrial transport regulation. Anamika Agrawal, et al. eLife. 2018;7:e40986. PMC6322862, Appendix 2—figure 1
Possible Homo sapiens genes, matched automatically to the figure's text: GFPT1

Caption: Saturation concentrations are labeled for each of the initial branching reactions. Note that in both cases, the splitting branches have comparable values of KM (a) ; (b) ; (c) ; (d) .
